chondroitin-glucuronate 5-epimerase
KEGG ortholog K01794
Symbol: DSE
EC: 5.1.3.19

## Reactions catalysed
* Chondroitin <=> Dermatan (R04104)

## Pathways
* Glycosaminoglycan biosynthesis - chondroitin sulfate / dermatan sulfate (map00532)
* Metabolic pathways (map01100)

## Diseases
* Ehlers-Danlos syndrome musculocontractural type (H02246)

## Functional classification
* Enzymes > 5. Isomerases > 5.1  Racemases and epimerases > 5.1.3  Acting on carbohydrates and derivatives > 5.1.3.19  chondroitin-glucuronate 5-epimerase

## Genes in model organisms
* Homo sapiens (human): DSE, DSEL
* Mus musculus (house mouse): Dse, Dsel
* Rattus norvegicus (rat): Dsel, Dse
* Danio rerio (zebrafish): dselb, dsela, dse

## Cross-references
* GO: 0047757

## References
* Pacheco B et al. Identification of the active site of DS-epimerase 1 and requirement of N-glycosylation for enzyme function. J Biol Chem 284:1741-7 (2009) doi:10.1074/jbc.M805479200
* Pacheco B et al. Two dermatan sulfate epimerases form iduronic acid domains in dermatan sulfate. J Biol Chem 284:9788-95 (2009) doi:10.1074/jbc.M809339200
